yeast-GEM: Transport [c, erm]
Organism: Saccharomyces cerevisiae S288C
72 reactions and 3 genes.

reaction | equation | compartment | EC | gene rule | PMID
r_3508: laurate transport, cytoplasm-ER membrane | laurate [cytoplasm] <=> laurate [endoplasmic reticulum membrane] | several | - | - | -
r_3509: myristate transport, cytoplasm-ER membrane | myristate [cytoplasm] <=> myristate [endoplasmic reticulum membrane] | several | - | - | -
r_3510: palmitate transport, cytoplasm-ER membrane | palmitate [cytoplasm] <=> palmitate [endoplasmic reticulum membrane] | several | - | - | -
r_3511: palmitoleate transport, cytoplasm-ER membrane | palmitoleate [cytoplasm] <=> palmitoleate [endoplasmic reticulum membrane] | several | - | - | -
r_3512: stearate transport, cytoplasm-ER membrane | stearate [cytoplasm] <=> stearate [endoplasmic reticulum membrane] | several | - | - | -
r_3513: oleate transport, cytoplasm-ER membrane | oleate [cytoplasm] <=> oleate [endoplasmic reticulum membrane] | several | - | - | -
r_3514: malonyl-CoA transport, cytoplasm-ER membrane | malonyl-CoA [cytoplasm] <=> malonyl-CoA [endoplasmic reticulum membrane] | several | - | - | -
r_3515: lauroyl-CoA transport, cytoplasm-ER membrane | lauroyl-CoA [cytoplasm] <=> lauroyl-CoA [endoplasmic reticulum membrane] | several | - | - | -
r_3516: myristoyl-CoA transport, cytoplasm-ER membrane | myristoyl-CoA [cytoplasm] <=> myristoyl-CoA [endoplasmic reticulum membrane] | several | - | - | -
r_3517: palmitoyl-CoA transport, cytoplasm-ER membrane | palmitoyl-CoA [cytoplasm] <=> palmitoyl-CoA [endoplasmic reticulum membrane] | several | - | - | -
r_3518: palmitoleoyl-CoA transport, cytoplasm-ER membrane | palmitoleoyl-CoA(4-) [cytoplasm] <=> palmitoleoyl-CoA(4-) [endoplasmic reticulum membrane] | several | - | - | -
r_3519: stearoyl-CoA transport, cytoplasm-ER membrane | stearoyl-CoA [cytoplasm] <=> stearoyl-CoA [endoplasmic reticulum membrane] | several | - | - | -
r_3520: oleoyl-CoA transport, cytoplasm-ER membrane | oleoyl-CoA [cytoplasm] <=> oleoyl-CoA [endoplasmic reticulum membrane] | several | - | - | -
r_3521: icosanoyl-CoA transport, cytoplasm-ER membrane | icosanoyl-CoA [cytoplasm] <=> icosanoyl-CoA [endoplasmic reticulum membrane] | several | - | - | -
r_3522: docosanoyl-CoA transport, cytoplasm-ER membrane | docosanoyl-CoA [cytoplasm] <=> docosanoyl-CoA [endoplasmic reticulum membrane] | several | - | - | -
r_3523: tetracosanoyl-CoA transport, cytoplasm-ER membrane | tetracosanoyl-CoA [cytoplasm] <=> tetracosanoyl-CoA [endoplasmic reticulum membrane] | several | - | - | -
r_3524: hexacosanoyl-CoA transport, cytoplasm-ER membrane | hexacosanoyl-CoA [cytoplasm] <=> hexacosanoyl-CoA [endoplasmic reticulum membrane] | several | - | - | -
r_3525: H+ transport, cytoplasm-ER membrane | H+ [cytoplasm] <=> H+ [endoplasmic reticulum membrane] | several | - | - | -
r_3526: H2O transport, cytoplasm-ER membrane | H2O [cytoplasm] <=> H2O [endoplasmic reticulum membrane] | several | - | AQY2 [YLL052C] or AQY1 [YPR192W] | -
r_3527: CO2 transport, cytoplasm-ER membrane | CO2 [cytoplasm] <=> CO2 [endoplasmic reticulum membrane] | several | - | - | -
r_3528: coenzyme A transport, cytoplasm-ER membrane | CoA [cytoplasm] <=> CoA [endoplasmic reticulum membrane] | several | - | - | -
r_3529: NADPH transport, cytoplasm-ER membrane | NADPH [cytoplasm] <=> NADPH [endoplasmic reticulum membrane] | several | - | - | -
r_3530: NADP(+) transport, cytoplasm-ER membrane | NADP(+) [cytoplasm] <=> NADP(+) [endoplasmic reticulum membrane] | several | - | - | -
r_3531: O2 transport, cytoplasm-ER membrane | oxygen [cytoplasm] <=> oxygen [endoplasmic reticulum membrane] | several | - | - | -
r_3532: NADH transport, cytoplasm-ER membrane | NADH [cytoplasm] <=> NADH [endoplasmic reticulum membrane] | several | - | - | -
r_3533: NAD transport, cytoplasm-ER membrane | NAD [cytoplasm] <=> NAD [endoplasmic reticulum membrane] | several | - | - | -
r_3534: glycerol 3-phosphate transport, cytoplasm-ER membrane | glycerol 3-phosphate [cytoplasm] <=> glycerol 3-phosphate [endoplasmic reticulum membrane] | several | - | - | -
r_3535: dihydroxyacetone phosphate transport, cytoplasm-ER membrane | dihydroxyacetone phosphate [cytoplasm] <=> dihydroxyacetone phosphate [endoplasmic reticulum membrane] | several | - | - | -
r_3536: diphosphate transport, cytoplasm-ER membrane | diphosphate [cytoplasm] <=> diphosphate [endoplasmic reticulum membrane] | several | - | - | -
r_3537: phosphate transport, cytoplasm-ER membrane | phosphate [cytoplasm] <=> phosphate [endoplasmic reticulum membrane] | several | - | - | -
r_3538: CTP transport, cytoplasm-ER membrane | CTP [cytoplasm] <=> CTP [endoplasmic reticulum membrane] | several | - | - | -
r_3539: CDP transport, cytoplasm-ER membrane | CDP [cytoplasm] <=> CDP [endoplasmic reticulum membrane] | several | - | - | -
r_3540: CMP transport, cytoplasm-ER membrane | CMP [cytoplasm] <=> CMP [endoplasmic reticulum membrane] | several | - | - | -
r_3541: CDP-ethanolamine transport, cytoplasm-ER membrane | CDP-ethanolamine [cytoplasm] <=> CDP-ethanolamine [endoplasmic reticulum membrane] | several | - | - | -
r_3542: CDP-choline transport, cytoplasm-ER membrane | CDP-choline [cytoplasm] <=> CDP-choline [endoplasmic reticulum membrane] | several | - | - | -
r_3543: ATP transport, cytoplasm-ER membrane | ATP [cytoplasm] <=> ATP [endoplasmic reticulum membrane] | several | - | - | -
r_3544: AMP transport, cytoplasm-ER membrane | AMP [cytoplasm] <=> AMP [endoplasmic reticulum membrane] | several | - | - | -
r_3545: L-serine transport, cytoplasm-ER membrane | L-serine [cytoplasm] <=> L-serine [endoplasmic reticulum membrane] | several | - | GAP1 [YKR039W] | -
r_3546: myo-inositol transport, cytoplasm-ER membrane | myo-inositol [cytoplasm] <=> myo-inositol [endoplasmic reticulum membrane] | several | - | - | -
r_3547: S-adenosyl-L-methionine transport, cytoplasm-ER membrane | S-adenosyl-L-methionine [cytoplasm] <=> S-adenosyl-L-methionine [endoplasmic reticulum membrane] | several | - | - | -
r_3548: S-adenosyl-L-homocysteine transport, cytoplasm-ER membrane | S-adenosyl-L-homocysteine [cytoplasm] <=> S-adenosyl-L-homocysteine [endoplasmic reticulum membrane] | several | - | - | -
r_3549: episterol transport, cytoplasm-ER membrane | episterol [cytoplasm] <=> episterol [endoplasmic reticulum membrane] | several | - | - | -
r_3550: fecosterol transport, cytoplasm-ER membrane | fecosterol [cytoplasm] <=> fecosterol [endoplasmic reticulum membrane] | several | - | - | -
r_3551: lanosterol transport, cytoplasm-ER membrane | lanosterol [cytoplasm] <=> lanosterol [endoplasmic reticulum membrane] | several | - | - | -
r_3552: ergosterol transport, cytoplasm-ER membrane | ergosterol [cytoplasm] <=> ergosterol [endoplasmic reticulum membrane] | several | - | - | -
r_3553: zymosterol transport, cytoplasm-ER membrane | zymosterol [cytoplasm] <=> zymosterol [endoplasmic reticulum membrane] | several | - | - | -
r_3554: diglyceride (1-16:0, 2-16:1) transport, cytoplasm-ER membrane | diglyceride (1-16:0, 2-16:1) [cytoplasm] <=> diglyceride (1-16:0, 2-16:1) [endoplasmic reticulum membrane] | several | - | - | -
r_3555: diglyceride (1-16:1, 2-16:1) transport, cytoplasm-ER membrane | diglyceride (1-16:1, 2-16:1) [cytoplasm] <=> diglyceride (1-16:1, 2-16:1) [endoplasmic reticulum membrane] | several | - | - | -
r_3556: diglyceride (1-18:0, 2-16:1) transport, cytoplasm-ER membrane | diglyceride (1-18:0, 2-16:1) [cytoplasm] <=> diglyceride (1-18:0, 2-16:1) [endoplasmic reticulum membrane] | several | - | - | -
r_3557: diglyceride (1-18:1, 2-16:1) transport, cytoplasm-ER membrane | diglyceride (1-18:1, 2-16:1) [cytoplasm] <=> diglyceride (1-18:1, 2-16:1) [endoplasmic reticulum membrane] | several | - | - | -
r_3558: diglyceride (1-16:0, 2-18:1) transport, cytoplasm-ER membrane | diglyceride (1-16:0, 2-18:1) [cytoplasm] <=> diglyceride (1-16:0, 2-18:1) [endoplasmic reticulum membrane] | several | - | - | -
r_3559: diglyceride (1-16:1, 2-18:1) transport, cytoplasm-ER membrane | diglyceride (1-16:1, 2-18:1) [cytoplasm] <=> diglyceride (1-16:1, 2-18:1) [endoplasmic reticulum membrane] | several | - | - | -
r_3560: diglyceride (1-18:0, 2-18:1) transport, cytoplasm-ER membrane | diglyceride (1-18:0, 2-18:1) [cytoplasm] <=> diglyceride (1-18:0, 2-18:1) [endoplasmic reticulum membrane] | several | - | - | -
r_3561: diglyceride (1-18:1, 2-18:1) transport, cytoplasm-ER membrane | diglyceride (1-18:1, 2-18:1) [cytoplasm] <=> diglyceride (1-18:1, 2-18:1) [endoplasmic reticulum membrane] | several | - | - | -
r_3562: 1-phosphatidyl-1D-myo-inositol (1-16:0, 2-16:1) transport, cytoplasm-ER membrane | 1-phosphatidyl-1D-myo-inositol (1-16:0, 2-16:1) [cytoplasm] <=> 1-phosphatidyl-1D-myo-inositol (1-16:0, 2-16:1) [endoplasmic reticulum membrane] | several | - | - | -
r_3563: 1-phosphatidyl-1D-myo-inositol (1-16:1, 2-16:1) transport, cytoplasm-ER membrane | 1-phosphatidyl-1D-myo-inositol (1-16:1, 2-16:1) [cytoplasm] <=> 1-phosphatidyl-1D-myo-inositol (1-16:1, 2-16:1) [endoplasmic reticulum membrane] | several | - | - | -
r_3564: 1-phosphatidyl-1D-myo-inositol (1-18:0, 2-16:1) transport, cytoplasm-ER membrane | 1-phosphatidyl-1D-myo-inositol (1-18:0, 2-16:1) [cytoplasm] <=> 1-phosphatidyl-1D-myo-inositol (1-18:0, 2-16:1) [endoplasmic reticulum membrane] | several | - | - | -
r_3565: 1-phosphatidyl-1D-myo-inositol (1-18:1, 2-16:1) transport, cytoplasm-ER membrane | 1-phosphatidyl-1D-myo-inositol (1-18:1, 2-16:1) [cytoplasm] <=> 1-phosphatidyl-1D-myo-inositol (1-18:1, 2-16:1) [endoplasmic reticulum membrane] | several | - | - | -
r_3566: 1-phosphatidyl-1D-myo-inositol (1-16:0, 2-18:1) transport, cytoplasm-ER membrane | 1-phosphatidyl-1D-myo-inositol (1-16:0, 2-18:1) [cytoplasm] <=> 1-phosphatidyl-1D-myo-inositol (1-16:0, 2-18:1) [endoplasmic reticulum membrane] | several | - | - | -
r_3567: 1-phosphatidyl-1D-myo-inositol (1-16:1, 2-18:1) transport, cytoplasm-ER membrane | 1-phosphatidyl-1D-myo-inositol (1-16:1, 2-18:1) [cytoplasm] <=> 1-phosphatidyl-1D-myo-inositol (1-16:1, 2-18:1) [endoplasmic reticulum membrane] | several | - | - | -
r_3568: 1-phosphatidyl-1D-myo-inositol (1-18:0, 2-18:1) transport, cytoplasm-ER membrane | 1-phosphatidyl-1D-myo-inositol (1-18:0, 2-18:1) [cytoplasm] <=> 1-phosphatidyl-1D-myo-inositol (1-18:0, 2-18:1) [endoplasmic reticulum membrane] | several | - | - | -
r_3569: 1-phosphatidyl-1D-myo-inositol (1-18:1, 2-18:1) transport, cytoplasm-ER membrane | 1-phosphatidyl-1D-myo-inositol (1-18:1, 2-18:1) [cytoplasm] <=> 1-phosphatidyl-1D-myo-inositol (1-18:1, 2-18:1) [endoplasmic reticulum membrane] | several | - | - | -
r_3570: sn-glycero-3-phosphocholine transport, ER membrane-cytoplasm | sn-glycero-3-phosphocholine [endoplasmic reticulum membrane] <=> sn-glycero-3-phosphocholine [cytoplasm] | several | - | - | -
r_3973: ergosterol ester transport, ER membrane-cytoplasm | ergosterol ester backbone [endoplasmic reticulum membrane] <=> ergosterol ester backbone [cytoplasm] | several | - | - | -
r_3987: phosphatidyl-L-serine transport, ER membrane-cytoplasm | phosphatidyl-L-serine backbone [endoplasmic reticulum membrane] <=> phosphatidyl-L-serine backbone [cytoplasm] | several | - | - | -
r_3996: phosphatidylcholine transport, ER membrane-cytoplasm | phosphatidylcholine backbone [endoplasmic reticulum membrane] <=> phosphatidylcholine backbone [cytoplasm] | several | - | - | -
r_4005: phosphatidylethanolamine transport, ER membrane-cytoplasm | phosphatidylethanolamine backbone [endoplasmic reticulum membrane] <=> phosphatidylethanolamine backbone [cytoplasm] | several | - | - | -
r_4038: triglyceride transport, ER membrane-cytoplasm | triglyceride backbone [endoplasmic reticulum membrane] <=> triglyceride backbone [cytoplasm] | several | - | - | -
r_4057: phosphatidate transport | phosphatidate backbone [endoplasmic reticulum membrane] => phosphatidate backbone [cytoplasm] | several | - | - | -
r_4058: diglyceride transport | diglyceride backbone [endoplasmic reticulum membrane] => diglyceride backbone [cytoplasm] | several | - | - | -
r_4059: sn-2-acyl-1-lysophosphatidylinositol transport | sn-2-acyl-1-lysophosphatidylinositol backbone [endoplasmic reticulum membrane] => sn-2-acyl-1-lysophosphatidylinositol backbone [cytoplasm] | several | - | - | -
r_4624: ATP transport | ATP [cytoplasm] + ADP [endoplasmic reticulum membrane] <=> ADP [cytoplasm] + ATP [endoplasmic reticulum membrane] | several | 2.7.4.6 | - | -

Genes: AQY2, AQY1, GAP1